Relations of Homo sapiens MIR374A in Comparative Toxicogenomics Database, through Pathway Commons
This database curates links between chemicals and genes. Its gene-to-gene pairs are inferred by rule, often only because both genes are linked to the same chemical, so the cited papers may not show a direct effect.

MIR374A changes the state of CASP3 [PMID 31207222]; CASP9 [PMID 31207222].
MIR374A controls expression of ARPC5 [PMID 31207222]; CCND1 [PMID 31207222]; MMP2 [PMID 31207222]; MMP9 [PMID 31207222]; VIM [PMID 31207222].
MIR374A is affected by (S)-colchicine [PMID 35134991]; 2,3,7,8-tetrachlorodibenzodioxine [PMID 30096437]; Neferine [PMID 31207222]; asbestos [PMID 21563230]; benzo[a]pyrene [PMID 27901495]; butanal [PMID 26079696]; cadmium dichloride [PMID 20145152]; cisplatin [PMID 20145152]; hydrogen peroxide [PMID 26339600]; mono(2-ethylhexyl) phthalate [PMID 30481674]; ochratoxin A [PMID 30428381]; paracetamol [PMID 22285215]; sodium arsenite [PMID 34032870].